Dimethylallyl diphosphate biosynthesis in Mus musculus (Mouse)

Class: Isoprenoid biosynthesis

Sub-pathway: dimethylallyl diphosphate from isopentenyl diphosphate
Step 1 of 1: Isopentenyl-diphosphate Delta-isomerase 1, gene Idi1, UniProt P58044, EC 5.3.3.2
  isopentenyl diphosphate = dimethylallyl diphosphate [RHEA:23284]
  Cofactors: Mg(2+)
  Location: Peroxisome
  Function: Catalyzes the 1,3-allylic rearrangement of the homoallylic substrate isopentenyl (IPP) to its highly electrophilic allylic isomer, dimethylallyl diphosphate (DMAPP).
  Evidence for the pathway: by similarity
Step 1 of 1: Isopentenyl-diphosphate delta-isomerase 2, gene Idi2, UniProt Q8BFZ6, EC 5.3.3.2
  isopentenyl diphosphate = dimethylallyl diphosphate [RHEA:23284]
  Cofactors: Mg(2+)
  Location: Peroxisome
  Function: Catalyzes the 1,3-allylic rearrangement of the homoallylic substrate isopentenyl (IPP) to its highly electrophilic allylic isomer, dimethylallyl diphosphate (DMAPP).
  Evidence for the pathway: by similarity
